alditol oxidase
KEGG ortholog K00594
Symbol: xyoA, aldO
EC: 1.1.3.41

## Reactions catalysed
* Xylitol + Oxygen <=> D-Xylose + Hydrogen peroxide (R07152)
* D-Sorbitol + Oxygen <=> alpha-D-Glucose + Hydrogen peroxide (R11620)

## Pathways
* Pentose and glucuronate interconversions (map00040)
* Fructose and mannose metabolism (map00051)
* Metabolic pathways (map01100)

## Functional classification
* Enzymes > 1. Oxidoreductases > 1.1  Acting on the CH-OH group of donors > 1.1.3  With oxygen as acceptor > 1.1.3.41  alditol oxidase

## Cross-references
* COG: COG0277
* GO: 0050582

## References
* Yamashita M et al. Isolation, characterization, and molecular cloning of a thermostable xylitol oxidase from Streptomyces sp. IKD472. J Biosci Bioeng 89:350-60 (2000) PMID:16232758
